Putrescine biosynthesis III

Organism: Oryza sativa
Source: Plant Reactome R-OSA-1119551; GO: obsolete putrescine biosynthetic process from arginine, via ornithine (GO:0033387)

Parent pathway: Amine and polyamine biosynthesis

putrescine biosynthesis III
Developed by Gramene.org

Steps:

Step 1. Ornithine decarboxylase
Developed by Gramene.org
Inputs: L-Orn
Outputs: CO2 + Putrescine
Compartment: cytosol
Catalysed by: ornithine decarboxylase (LOC_OS04G04980), ornithine decarboxylase activity (EC 4.1.1.17)
Where:
  L-Orn = L-ornithinium(1+)
  Putrescine = 1,4-butanediammonium
Leads on, in another pathway, to: Spermidine synthase (in Spermidine biosynthesis)

Genes (1): LOC_OS04G04980